A mathematical model (Badhamia polycephala)


Species
- Pfr: initial 10; CHEBI:35799; InterPro IPR001294
- Pr: initial 0; CHEBI:35799; InterPro IPR001294
- Xi: initial 6
- Xa: initial 0
- prepreS: initial 200
- preS: initial 0
- Ya: initial 0.9
- S: initial 0
- Gluc: initial 0; fixed; CHEBI:17234; KEGG C00293
- Yi: initial 0
- V: initial 30
- Pi: initial 0

Reactions
1. Photoreceptor_activation: Pfr => Pr
   rate = compartment * Pfr * IfrSfrPfr
   with IfrSfrPfr = 0.1
   GO:0031516
2. Photoreceptor_inactivation: Pr => Pfr
   rate = IrSrPr * Pr * compartment
   with IrSrPr = 0
   GO:0031517
3. Transducer_activation: Xi => Xa
   modifier: Pr (raises the rate)
   rate = Xi * kia * Pr * compartment
   with kia = 0.1
4. Transducer_inactivation: Xa => Xi
   rate = kai * Xa * compartment
   with kai = 0.8
5. preS_formation: prepreS => preS
   modifier: Xa (raises the rate)
   rate = prepreS * kx * Xa * compartment
   with kx = 0.2
6. S_generation: preS => S
   modifier: Ya (raises the rate)
   rate = preS * ky * Ya * compartment
   with ky = 1
7. Glucose_sensor_inactivation: Ya + Gluc => Yi
   rate = kG * Ya * Gluc * compartment
   with kG = 0.1
8. S_formation: (nothing) => S
   modifier: V (lowers the rate)
   rate = compartment * alpha1 / (1 + V^3)
   with alpha1 = 30
   GO:0009299, GO:0006412
9. V_formation: (nothing) => V
   modifier: S (lowers the rate)
   rate = compartment * alpha2 / (1 + S^3)
   with alpha2 = 50
   GO:0009299, GO:0006412
10. S_degradation: S => (nothing)
   rate = kd_s * S * compartment
   with kd_s = 1
   GO:0006402
11. V_degradation: V => (nothing)
   rate = compartment * V * kd_v
   with kd_v = 1
   GO:0006402
12. Photoreceptor_decay: Pr => Pi
   rate = compartment * kd * Pr
   with kd = 0.1

This is Marwan2003 - Genetics, regulatory hierarchy between genes (BioModels BIOMD0000000037).

Organism: Badhamia polycephala
Publication: PMID 12750324
Annotated as: GO:0010018, GO:0042173